A biochemical reaction

Equation:
Bacteriochlorophyllide d + S-Adenosyl-L-methionine <=> Bacteriochlorophyllide c + S-Adenosyl-L-homocysteine

Compounds:
* S-Adenosyl-L-methionine (C00019, C15H22N6O5S)
* S-Adenosyl-L-homocysteine (C00021, C14H20N6O5S)
* Bacteriochlorophyllide d (C18160, C30H26MgN4O4(R1)(R2))
* Bacteriochlorophyllide c (C18161, C31H28MgN4O4(R1)(R2))

Substrate-product pairs:
* S-Adenosyl-L-methionine / S-Adenosyl-L-homocysteine (RC00003)
* Bacteriochlorophyllide d / Bacteriochlorophyllide c (RC01662)

Pathways:
* Porphyrin metabolism (map00860)
* Biosynthesis of secondary metabolites (map01110)

Name of this reaction: S-adenosyl-L-methionine:bacteriochlorophyllide-d C20-methyltransferase
KEGG reaction R09063

Enzymes:
* bacteriochlorophyllide d C-20 methyltransferase (EC 2.1.1.333)

Orthologs:
* bacteriochlorophyllide d C-20 methyltransferase (bchU, K13604)

Cross-references:
* RHEA: 49183
